MNXR102253: Steroid 17Alpha-Monooxygenase

Reaction: H(+) (MNXM1) + pregnenolone (MNXM735193) + O2 (MNXM735438) + NADPH (MNXM738702) = NADP(+) (MNXM5) + 17alpha-hydroxypregnenolone (MNXM730460) + H2O (WATER)
Mass and charge balanced.
Compounds:
- H(+) (MNXM1; mnx:PROTON), H, charge 1, SMILES [H+]
- pregnenolone (MNXM735193; chebi:16581), C21H32O2, charge 0, SMILES CC(=O)[C@H]1CC[C@H]2[C@@H]3CC=C4C[C@@H](O)CC[C@]4(C)[C@H]3CC[C@]12C
- O2 (MNXM735438; chebi:15379), O2, charge 0, SMILES O=O
- NADPH (MNXM738702; chebi:57783), C21H26N7O17P3, charge -4, SMILES NC(=O)C1=CN([C@@H]2O[C@H](COP(=O)([O-])OP(=O)([O-])OC[C@H]3O[C@@H](N4C=NC5=C4N=CN=C5N)[C@H](OP(=O)([O-])[O-])[C@@H]3O)[C@@H](O)[C@H]2O)C=CC1
- NADP(+) (MNXM5; chebi:58349), C21H25N7O17P3, charge -3, SMILES NC(=O)C1=CC=C[N+]([C@@H]2O[C@H](COP(=O)([O-])OP(=O)([O-])OC[C@H]3O[C@@H](N4C=NC5=C4N=CN=C5N)[C@H](OP(=O)([O-])[O-])[C@@H]3O)[C@@H](O)[C@H]2O)=C1
- 17alpha-hydroxypregnenolone (MNXM730460; chebi:28750), C21H32O3, charge 0, SMILES CC(=O)[C@@]1(O)CC[C@H]2[C@@H]3CC=C4C[C@@H](O)CC[C@]4(C)[C@H]3CC[C@@]21C
- H2O (WATER; mnx:WATER), H2O, charge 0, SMILES [H]O[H]
EC numbers: 1.14.14.19 (steroid 17alpha-monooxygenase); 1.14.99.9 (Transferred entry: 1.14.14.19)

The same reaction in each source database:
- BiGG HMR_1944 (Steroid 17Alpha-Monooxygenase): H2O H2O + Nicotinamide adenine dinucleotide phosphate + 17alpha-Hydroxypregnenolone = H+ + Nicotinamide adenine dinucleotide phosphate - reduced + O2 O2 + Prgnlone c
- BiGG P45017A1r (Cytochrome P450 17A1): H2O H2O + Nicotinamide adenine dinucleotide phosphate + 17alpha-Hydroxypregnenolone = H+ + Nicotinamide adenine dinucleotide phosphate - reduced + O2 O2 + Prgnlone c
- SABIO-RK 7672: H+ + NADPH + O2 + Pregnenolone = H2O + NADP+ + 17alpha-Hydroxypregnenolone
- ModelSEED rxn26971 (RXN66-340.c): NADPH + O2 + H+ + Pregnenolone = H2O + NADP + 17alpha-Hydroxypregnenolone
- VMH HMR_1944: O2 + h + Nicotinamide adenine dinucleotide phosphate - reduced + pregnenolone => Water + Nicotinamide adenine dinucleotide phosphate + 17alpha-hydroxypregnenolone
- VMH P45017A1r: O2 + h + Nicotinamide adenine dinucleotide phosphate - reduced + pregnenolone => Water + Nicotinamide adenine dinucleotide phosphate + 17alpha-hydroxypregnenolone
